tm6sf2 (ZFIN:ZDB-GENE-060503-338)
Organism: Danio rerio
Type: Gene Ontology causal activity model

Annotated activities:
- tm6sf2b acts causally upstream of or within regulation of response to endoplasmic reticulum stress [PMID 28027591]
- tm6sf2b has no recorded molecular function [GO_REF:0000015]
- tm6sf2b acts causally upstream of or within lipid homeostasis [PMID 28027591]